Reaction catalysed:
- L-lysyl-[protein] + 2-oxoglutarate + O2 = (3S)-3-hydroxy-L-lysyl-[protein] + succinate + CO2
Rhea reactions: L-lysyl-[protein] + 2-oxoglutarate + O2 = (3S)-3-hydroxy-L-lysyl-[protein] + succinate + CO2 (RHEA:57152)
Cofactors recorded on its proteins: Fe(2+) (3)

Swiss-Prot proteins (3 in 3 organisms):
- Drosophila melanogaster (Fruit fly): JMJD7 (Q9VU77)
- Homo sapiens (Human): JMJD7 (P0C870)
- Mus musculus (Mouse): Jmjd7 (P0C872)

This is EC 1.14.11.63, peptidyl-lysine (3S)-dioxygenase.
Other names: JmjC domain-containing protein 7; Jumonji domain-containing protein 7
Class: Oxidoreductases (EC 1.-.-.-) > Acting on paired donors, with incorporation or reduction of molecular oxygen. The oxygen incorporated need not be derived from O2 (EC 1.14.-.-) > With 2-oxoglutarate as one donor, and incorporation of one atom each of oxygen into both donors (EC 1.14.11.-)
Comments:
- Requires iron(II).
- The enzyme acts on specific lysine residues in its substrates, and is stereo-specific.
- The enzyme encoded by the human JMJD7 gene acts specifically on two related members of the translation factor family of GTPases, DRG1 and DRG2.
